Curated chemical-gene interactions, Comparative Toxicogenomics Database
Organism: organism not stated

The compound binds to protein:
- CNR1 (PMID 30766656)

Interactions in context:
- the compound binds to and results in increased activity of CNR1 protein (PMID 23494106)

Compound: 4-ethylnaphthalen-1-yl-(1-pentylindol-3-yl)methanone (MeSH C582338)
